MNXR103496: Alpha-Amylase

Reaction: Maltodecaose + H2O = Maltononaose + beta-D-fructose
Mass and charge balanced.

The same reaction in each source database:
- BiGG RE0958C (Alpha-Amylase): D-Fructose + Maltononaose = H2O H2O + Maltodecaose
- VMH RE0958C: Water + maltodecaose => D-Fructose + maltononaose
